RAC-alpha serine/threonine-protein kinase (gene AKT1, UniProt P47196, HMDBP13421); also called Protein kinase B, Protein kinase B alpha, RAC-PK-alpha, PKB, PKB alpha

Organism: Rattus norvegicus
EC: 2.7.11.1
Specific function: AKT1 is one of 3 closely related serine/threonine-protein kinases (AKT1, AKT2 and AKT3) called the AKT kinase, and which regulate many processes including metabolism, proliferation, cell survival, growth and angiogenesis (PubMed:11882383, PubMed:21620960, PubMed:21432781). This is mediated through serine and/or threonine phosphorylation of a range of downstream substrates (PubMed:11882383, PubMed:21620960, PubMed:21432781). Over 100 substrate candidates have been reported so far, but for most of them, no isoform specificity has been reported (PubMed:11882383, PubMed:21620960, PubMed:21432781). AKT is responsible of the regulation of glucose uptake by mediating insulin-induced translocation of the SLC2A4/GLUT4 glucose transporter to the cell surface (PubMed:9632753, PubMed:10400692). Phosphorylation of PTPN1 at 'Ser-50' negatively modulates its phosphatase activity preventing dephosphorylation of the insulin receptor and the attenuation of insulin signaling (By similarity). Phosphorylation of TBC1D4 triggers the binding of this effector to inhibitory 14-3-3 proteins, which is required for insulin-stimulated glucose transport (By similarity). AKT regulates also the storage of glucose in the form of glycogen by phosphorylating GSK3A at 'Ser-21' and GSK3B at 'Ser-9', resulting in inhibition of its kinase activity. Phosphorylation of GSK3 isoforms by AKT is also thought to be one mechanism by which cell proliferation is driven (By similarity). AKT regulates also cell survival via the phosphorylation of MAP3K5 (apoptosis signal-related kinase). Phosphorylation of 'Ser-83' decreases MAP3K5 kinase activity stimulated by oxidative stress and thereby prevents apoptosis. AKT mediates insulin-stimulated protein synthesis by phosphorylating TSC2 at 'Ser-939' and 'Thr-1462', thereby activating mTORC1 signaling and leading to both phosphorylation of 4E-BP1 and in activation of RPS6KB1. AKT is involved in the phosphorylation of members of the FOXO factors (Forkhead family of transcription factors), leading to binding of 14-3-3 proteins and cytoplasmic localization. In particular, FOXO1 is phosphorylated at 'Thr-24', 'Ser-256' and 'Ser-319'. FOXO3 and FOXO4 are phosphorylated on equivalent sites. AKT has an important role in the regulation of NF-kappa-B-dependent gene transcription and positively regulates the activity of CREB1 (cyclic AMP (cAMP)-response element binding protein). The phosphorylation of CREB1 induces the binding of accessory proteins that are necessary for the transcription of pro-survival genes such as BCL2 and MCL1 (By similarity). AKT phosphorylates 'Ser-454' on ATP citrate lyase (ACLY), thereby potentially regulating ACLY activity and fatty acid synthesis (PubMed:12107176). Activates the 3B isoform of cyclic nucleotide phosphodiesterase (PDE3B) via phosphorylation of 'Ser-273', resulting in reduced cyclic AMP levels and inhibition of lipolysis (By similarity). Phosphorylates PIKFYVE on 'Ser-318', which results in increased PI(3)P-5 activity (PubMed:15546921). The Rho GTPase-activating protein DLC1 is another substrate and its phosphorylation is implicated in the regulation cell proliferation and cell growth (By similarity). AKT plays a role as key modulator of the AKT-mTOR signaling pathway controlling the tempo of the process of newborn neurons integration during adult neurogenesis, including correct neuron positioning, dendritic development and synapse formation (By similarity). Signals downstream of phosphatidylinositol 3-kinase (PI(3)K) to mediate the effects of various growth factors such as platelet-derived growth factor (PDGF), epidermal growth factor (EGF), insulin and insulin-like growth factor I (IGF-I) (By similarity). AKT mediates the antiapoptotic effects of IGF-I (By similarity). Essential for the SPATA13-mediated regulation of cell migration and adhesion assembly and disassembly (By similarity). May be involved in the regulation of the placental development (By similarity). Phosphorylates STK4/MST1 at 'Thr-120' and 'Thr-387' leading to inhibition of its: kinase activity, nuclear translocation, autophosphorylation and ability to phosphorylate FOXO3. Phosphorylates STK3/MST2 at 'Thr-117' and 'Thr-384' leading to inhibition of its: cleavage, kinase activity, autophosphorylation at Thr-180, binding to RASSF1 and nuclear translocation. Phosphorylates SRPK2 and enhances its kinase activity towards SRSF2 and ACIN1 and promotes its nuclear translocation. Phosphorylates RAF1 at 'Ser-259' and negatively regulates its activity. Phosphorylation of BAD stimulates its pro-apoptotic activity. Phosphorylates KAT6A at 'Thr-369' and this phosphorylation inhibits the interaction of KAT6A with PML and negatively regulates its acetylation activity towards p53/TP53. Phosphorylates palladin (PALLD), modulating cytoskeletal organization and cell motility. Phosphorylates prohibitin (PHB), playing an important role in cell metabolism and proliferation. Phosphorylates CDKN1A, for which phosphorylation at 'Thr-145' induces its release from CDK2 and cytoplasmic relocalization. These recent findings indicate that the AKT1 isoform has a more specific role in cell motility and proliferation. Phosphorylates CLK2 thereby controlling cell survival to ionizing radiation (By similarity). Phosphorylates PCK1 at 'Ser-90', reducing the binding affinity of PCK1 to oxaloacetate and changing PCK1 into an atypical protein kinase activity using GTP as donor (By similarity). Also acts as an activator of TMEM175 potassium channel activity in response to growth factors: forms the lysoK(GF) complex together with TMEM175 and acts by promoting TMEM175 channel activation, independently of its protein kinase activity (By similarity).
Domains: PH (PF00169), Pkinase (PF00069), Pkinase_C (PF00433)

Pathways
Acute myeloid leukemia (map05221); Adipocytokine signaling pathway (map04920); Adrenergic signaling in cardiomyocytes (map04261); AGE-RAGE signaling pathway in diabetic complications (map04933); Alzheimer disease (map05010); AMPK signaling pathway (map04152); Apelin signaling pathway (map04371); Apoptosis (map04210); Autophagy - animal (map04140); B cell receptor signaling pathway (map04662); Breast cancer (map05224); C-type lectin receptor signaling pathway (map04625); cAMP signaling pathway (map04024); Carbohydrate digestion and absorption (map04973); Cellular senescence (map04218); Central carbon metabolism in cancer (map05230); cGMP-PKG signaling pathway (map04022); Chagas disease (map05142); Chemical carcinogenesis - reactive oxygen species (map05208); Chemical carcinogenesis - receptor activation (map05207); Chemokine signaling pathway (map04062); Choline metabolism in cancer (map05231); Cholinergic synapse (map04725); Chronic myeloid leukemia (map05220); Colorectal cancer (map05210); Diabetic cardiomyopathy (map05415); Dopaminergic synapse (map04728); EGFR tyrosine kinase inhibitor resistance (map01521); Endocrine resistance (map01522); Endometrial cancer (map05213); Epstein-Barr virus infection (map05169); ErbB signaling pathway (map04012); Estrogen signaling pathway (map04915); Fc epsilon RI signaling pathway (map04664); Fc gamma R-mediated phagocytosis (map04666); Fluid shear stress and atherosclerosis (map05418); Focal adhesion (map04510); FoxO signaling pathway (map04068); Gastric cancer (map05226); Glioma (map05214); Glucagon signaling pathway (map04922); GnRH secretion (map04929); Growth hormone synthesis, secretion and action (map04935); Hepatitis B (map05161); Hepatitis C (map05160); Hepatocellular carcinoma (map05225); Herpes simplex virus 1 infection (map05168); HIF-1 signaling pathway (map04066); Human cytomegalovirus infection (map05163); Human immunodeficiency virus 1 infection (map05170); Human papillomavirus infection (map05165); Human T-cell leukemia virus 1 infection (map05166); Influenza A (map05164); Insulin resistance (map04931); Insulin signaling pathway (map04910); JAK-STAT signaling pathway (map04630); Kaposi sarcoma-associated herpesvirus infection (map05167); Lipid and atherosclerosis (map05417); Longevity regulating pathway (map04211); Longevity regulating pathway - multiple species (map04213); MAPK signaling pathway (map04010); Measles (map05162); Melanoma (map05218); mTOR signaling pathway (map04150); Neurotrophin signaling pathway (map04722); Neutrophil extracellular trap formation (map04613); Non-alcoholic fatty liver disease (map04932); Non-small cell lung cancer (map05223); Osteoclast differentiation (map04380); Pancreatic cancer (map05212); PD-L1 expression and PD-1 checkpoint pathway in cancer (map05235); Phospholipase D signaling pathway (map04072); PI3K-Akt signaling pathway (map04151); Platelet activation (map04611); Platinum drug resistance (map01524); Progesterone-mediated oocyte maturation (map04914); Prolactin signaling pathway (map04917); Prostate cancer (map05215); Proteoglycans in cancer (map05205); Rap1 signaling pathway (map04015); Ras signaling pathway (map04014); Regulation of lipolysis in adipocytes (map04923); Relaxin signaling pathway (map04926); Renal cell carcinoma (map05211); Salmonella infection (map05132); Signaling pathways regulating pluripotency of stem cells (map04550); Small cell lung cancer (map05222); Sphingolipid signaling pathway (map04071); Spinocerebellar ataxia (map05017); T cell receptor signaling pathway (map04660); Thyroid hormone signaling pathway (map04919); TNF signaling pathway (map04668); Toll-like receptor signaling pathway (map04620); Toxoplasmosis (map05145); Tuberculosis (map05152); VEGF signaling pathway (map04370); Yersinia infection (map05135)

Associated metabolites
Epidermal growth factor; Tempo

Gene Ontology
Biological process: response to oxidative stress; cellular response to insulin stimulus; glycogen biosynthetic process; positive regulation of cell proliferation; regulation of translation; glucose homeostasis; positive regulation of cell growth; regulation of apoptotic process; aging; epidermal growth factor receptor signaling pathway; intracellular signal transduction; cellular response to prostaglandin E stimulus; positive regulation of apoptotic process; inflammatory response; positive regulation of nitric oxide biosynthetic process; glucose metabolic process; cellular response to cadmium ion; cellular response to reactive oxygen species; positive regulation of gene expression; apoptotic process; response to DNA damage stimulus; response to organic substance; positive regulation of transcription, DNA-dependent; cellular response to granulocyte macrophage colony-stimulating factor stimulus; positive regulation of endothelial cell proliferation; signal transduction; translation; negative regulation of apoptotic process; cellular response to tumor necrosis factor; response to growth hormone stimulus; apoptotic mitochondrial changes; negative regulation of protein binding; positive regulation of fat cell differentiation; cellular response to growth factor stimulus; positive regulation of vasoconstriction; positive regulation of transcription from RNA polymerase II promoter; response to food; osteoblast differentiation; gene expression; negative regulation of cysteine-type endopeptidase activity involved in apoptotic process; negative regulation of intrinsic apoptotic signaling pathway; positive regulation of G1/S transition of mitotic cell cycle; regulation of protein localization; positive regulation of sequence-specific DNA binding transcription factor activity; regulation of cell migration; protein phosphorylation; negative regulation of JNK cascade; positive regulation of protein phosphorylation; protein kinase B signaling cascade; glycogen metabolic process; spinal cord development; negative regulation of release of cytochrome c from mitochondria; positive regulation of nitric-oxide synthase activity; carbohydrate transport; positive regulation of protein localization to cell surface; positive regulation of sodium ion transport; negative regulation of protein ubiquitination; positive regulation of proteasomal ubiquitin-dependent protein catabolic process; response to hormone stimulus; insulin receptor signaling pathway; labyrinthine layer blood vessel development; I-kappaB kinase/NF-kappaB cascade; cellular response to hypoxia; positive regulation of smooth muscle cell proliferation; positive regulation of glycogen biosynthetic process; cellular response to epidermal growth factor stimulus; cell projection organization; positive regulation of endothelial cell migration; germ cell development; negative regulation of gene expression; positive regulation of peptidyl-serine phosphorylation; positive regulation of glucose import; lipopolysaccharide-mediated signaling pathway; response to fluid shear stress; cellular response to organic cyclic compound; positive regulation of cellular protein metabolic process; cellular response to mechanical stimulus; cell migration involved in sprouting angiogenesis; positive regulation of glucose metabolic process; insulin-like growth factor receptor signaling pathway; positive regulation of blood vessel endothelial cell migration; regulation of glycogen biosynthetic process; protein import into nucleus; negative regulation of superoxide anion generation; phosphorylation; negative regulation of protein kinase activity; maternal placenta development; negative regulation of cell size; peptidyl-threonine phosphorylation; protein ubiquitination; peripheral nervous system myelin maintenance; peptidyl-serine phosphorylation; negative regulation of endopeptidase activity; cellular response to oxidised low-density lipoprotein particle stimulus; interleukin-18-mediated signaling pathway; regulation of neuron projection development; establishment of protein localization to mitochondrion; maintenance of protein location in mitochondrion; protein catabolic process; NIK/NF-kappaB signaling; cellular response to vascular endothelial growth factor stimulus; positive regulation of protein localization to plasma membrane; cellular response to nerve growth factor stimulus; negative regulation of autophagy; activation-induced cell death of T cells; cellular response to decreased oxygen levels; cellular response to peptide; execution phase of apoptosis; glycogen cell differentiation involved in embryonic placenta development; hyaluronan metabolic process; negative regulation of calcium import into the mitochondrion; negative regulation of fatty acid beta-oxidation; negative regulation of leukocyte cell-cell adhesion; negative regulation of long-chain fatty acid import across plasma membrane; negative regulation of lymphocyte migration; negative regulation of proteolysis; phosphatidylinositol 3-kinase signaling; positive regulation of cyclin-dependent protein serine/threonine kinase activity; positive regulation of endodeoxyribonuclease activity; positive regulation of fibroblast migration; positive regulation of I-kappaB phosphorylation; positive regulation of lipid biosynthetic process; positive regulation of mitochondrial membrane potential; positive regulation of organ growth; positive regulation of protein localization to nucleus; regulation of aerobic respiration; regulation of myelination; response to insulin-like growth factor stimulus; response to ischemia; response to UV-A; sphingosine-1-phosphate receptor signaling pathway; striated muscle cell differentiation
Cellular component: cytosol; cytoplasm; mitochondrion; plasma membrane; nucleus; nucleoplasm; spindle; cell-cell junction; vesicle; protein-containing complex; ciliary basal body
Molecular function: ATP binding; protein homodimerization activity; identical protein binding; calmodulin binding; protein kinase binding; protein kinase activity; enzyme binding; phosphatidylinositol-3,4,5-trisphosphate binding; protein phosphatase 2A binding; kinase activity; protein kinase C binding; protein serine kinase activity; protein serine/threonine kinase activity; protein threonine kinase activity; 14-3-3 protein binding; GTPase activating protein binding; nitric-oxide synthase regulator activity; phosphatidylinositol-3,4-bisphosphate binding; potassium channel activator activity; protein serine/threonine/tyrosine kinase activity

References
PMID 22673903, PMID 11882383, PMID 21620960, PMID 21432781, PMID 7999118, PMID 9632753, PMID 10400692, PMID 12107176, PMID 15546921, PMID 16832058